SDAD1P1 (Homo sapiens): relations recorded in Comparative Toxicogenomics Database

SDAD1P1 is affected by sodium arsenite [PMID 34032870].